Reaction: 3 O2 + 3 Reduced acceptor + Heme <-> 3 H2O + Fe2+ + Carbon monoxide + 3 Acceptor + Biliverdin (SABIO-RK)